Transport Inner Membrane in Shigella flexneri 2a str. 2457T
Subsystem of iS_1188, a genome-scale metabolic model of Shigella flexneri 2a str. 2457T. It holds 6 reactions and 3 genes.

reaction | equation | compartment | EC | gene rule | PMID
Tartrate facilitated transport periplasm | L-tartrate [periplasm] <-> L-tartrate [cytosol] | several | - | - | -
4 hydroxyphenylacetate transport in via proton symport periplasm | 4-Hydroxyphenylacetate [periplasm] + H+ [periplasm] -> 4-Hydroxyphenylacetate [cytosol] + H+ [cytosol] | several | - | hpaX [S4648] | -
(S)-Propane-1,2-diol facilitated transport (periplasm) | (S)-Propane-1,2-diol [periplasm] <-> (S)-Propane-1,2-diol [cytosol] | several | - | glpF [S3742] | -
Oxaloacetate transport via proton symport 2 H  periplasm | 2 H+ [periplasm] + Oxaloacetate [periplasm] -> 2 H+ [cytosol] + Oxaloacetate [cytosol] | several | - | dctA [S4207] | -
Aminoimidazole riboside facilitated transport periplasm | Aminoimidazole-riboside [periplasm] <-> Aminoimidazole-riboside [cytosol] | several | - | - | -
L cystine uptake via ABC system periplasm | ATP [cytosol] + L Cystine [periplasm] + H2O [cytosol] -> ADP [cytosol] + L Cystine [cytosol] + H+ [cytosol] + Phosphate [cytosol] | several | 3.6.3.21 | - | -